Causal activity model. Organism: Caenorhabditis elegans.

1. molecular adaptor activity, enabled by mat-3 [PMID 23583778]
   part of: positive regulation of metaphase/anaphase transition of meiosis I [PMID 17057243]

Gene products: mat-3

Model: mat-3 in meiosis I